AGE-RAGE signaling pathway in diabetic complications
Signed signalling graph, receptors to effectors. Organism: Homo sapiens.
Genes (91): AGER, AGTR1, AKT1, AKT2, AKT3, BAX, BCL2, CASP3, CCL2, CCND1, CDC42, COL1A1, COL1A2, CXCL8, CYBB, DIAPH1, EDN1, EGR1, F3, FOXO1, HRAS, ICAM1, IL1A, IL1B, IL6, JAK2, JUN, KRAS, MAPK1, MAPK10, MAPK11, MAPK12, MAPK13, MAPK14, MAPK3, MAPK8, MAPK9, MMP2, NFATC1, NFKB1, NOS3, NOX1, NOX3, NRAS, PIK3CA, PIK3CB, PIK3CD, PIK3CG, PIK3R1, PIK3R2, PIK3R3, PIK3R5, PIM1, PLCB1, PLCB2, PLCB3, PLCB4, PLCD1, PLCD3, PLCD4, PLCE1, PLCG1, PLCG2, PRKCA, PRKCB, PRKCD, PRKCE, PRKCZ, RAC1, RELA, SELE, SERPINE1, SMAD2, SMAD3, SMAD4, STAT1, STAT3, STAT5A, STAT5B, TGFB1, TGFB2, TGFB3, TGFBR1, TGFBR2, THBD, TNF, VCAM1, VEGFA, VEGFB, VEGFC, VEGFD

NOS3 activates (+) MAPK8; MAPK14
TGFBR1 activates (+) SMAD2
C21011 activates (+) AGER
AGER activates (+) CYBB; JAK2; DIAPH1; PIK3R5; PLCD3
CYBB (any of CYBB, NOX1, NOX3) activates (+) AGTR1
PLCD3 (any of PLCD3, PLCB1, PLCE1, PLCB2, PLCB3, PLCB4, PLCD1, PLCG1, PLCG2, PLCD4) activates (+) diglyceride; 1D-myo-inositol 1,4,5-trisphosphate
1D-myo-inositol 1,4,5-trisphosphate activates (+) calcium atom
calcium atom activates (+) PRKCA
diglyceride activates (+) PRKCA
PRKCA (any of PRKCA, PRKCB, PRKCD, PRKCE, PRKCZ) activates (+) MAPK14; MAPK1; CYBB; MAPK8
CYBB (any of CYBB, NOX1, NOX3) activates (+) HRAS; MAPK8; MAPK14; PIK3R5; ceramide; RAC1
ceramide activates (+) MAPK8; MAPK14
MAPK14 (any of MAPK14, MAPK11, MAPK13, MAPK12) activates (+) BAX; FOXO1
MAPK14 (any of MAPK14, MAPK11, MAPK13, MAPK12) inhibits (-) BCL2
MAPK8 (any of MAPK8, MAPK9, MAPK10) activates (+) BAX; FOXO1
MAPK8 (any of MAPK8, MAPK9, MAPK10) inhibits (-) BCL2
BCL2 activates (+) CASP3
FOXO1 activates (+) Differentiation
BAX activates (+) CASP3
PIK3R5 (any of PIK3R5, PIK3CA, PIK3CB, PIK3CD, PIK3CG, PIK3R1, PIK3R2, PIK3R3) activates (+) CASP3; AKT3
AKT3 (any of AKT3, AKT1, AKT2) activates (+) NFKB1
CASP3 activates (+) Apoptosis
HRAS (any of HRAS, KRAS, NRAS) activates (+) MAPK14; MAPK1
MAPK1 (any of MAPK1, MAPK3) activates (+) SMAD2; JUN; NFKB1
DIAPH1 activates (+) RAC1
RAC1 (any of RAC1, CDC42) activates (+) MAPK14; MAPK8
MAPK8 (any of MAPK8, MAPK9, MAPK10) activates (+) JUN; NFKB1
MAPK14 (any of MAPK14, MAPK11, MAPK13, MAPK12) activates (+) SMAD2; JUN; NFKB1
NFKB1 (any of NFKB1, RELA) activates (+) EDN1; F3; THBD; IL1A; IL6; TNF; VCAM1; ICAM1; CXCL8; FIGF; CCL2; SERPINE1; MMP2; AGER; SELE
JUN activates (+) EDN1; F3; THBD; IL1A; IL6; TNF; VCAM1; ICAM1; CXCL8; FIGF; CCL2; SERPINE1; MMP2; AGER; SELE; TGFB1
SELE activates (+) Cell adhesion
AGER activates (+) Inflammatory response
MMP2 activates (+) Angiogenesis
CCL2 activates (+) Inflammatory response
FIGF (any of VEGFD, VEGFA, VEGFB, VEGFC) activates (+) Angiogenesis
CXCL8 activates (+) Inflammatory response
ICAM1 activates (+) Cell adhesion
VCAM1 activates (+) Cell adhesion
IL6 activates (+) Acute phase
IL1A (any of IL1A, IL1B) activates (+) Pyrogen
THBD activates (+) Blood coagulation
F3 activates (+) Blood coagulation
SMAD2 (any of SMAD2, SMAD3) activates (+) SMAD4
SMAD4 activates (+) Transcription regulation
JAK2 activates (+) STAT5A; STAT1; STAT3
STAT3 activates (+) PIM1; NFATC1
PIM1 activates (+) NFATC1
NFATC1 activates (+) Transcription regulation
STAT1 (any of STAT1, STAT3) activates (+) COL1A1
STAT5A (any of STAT5A, STAT5B) activates (+) CCND1
CCND1 activates (+) DNA damage
AGER activates (+) PRKCB
PRKCB activates (+) MAPK8
MAPK8 (any of MAPK8, MAPK9, MAPK10) activates (+) EGR1
EGR1 activates (+) Transcription regulation
Ile(5)-angiotensin II activates (+) AGTR1
AGTR1 activates (+) TGFB2; TGFB1
TGFB1 activates (+) TGFBR2
TGFB2 (any of TGFB2, TGFB3) activates (+) TGFBR2
TGFBR2 activates (+) Differentiation